Glycan: (Ala)1 (Glc)1 (GlcNAc)1 (Gro)2 (ManNAc)1 (*)1 (P)2 (PP-Und)1
KEGG glycan G13180

## Properties
- Composition: (Ala)1 (Glc)1 (GlcNAc)1 (Gro)2 (ManNAc)1 (*)1 (P)2 (PP-Und)1

## Pathways
- Teichoic acid biosynthesis (map00552)

## References
- Brown S et al. Methicillin resistance in Staphylococcus aureus requires glycosylated wall teichoic acids. Proc Natl Acad Sci U S A 109:18909-14 (2012) PMID:23027967
- Brown S et al. Wall teichoic acids of gram-positive bacteria. Annu Rev Microbiol 67:313-36 (2013) PMID:24024634
- Reichmann NT et al. Revised mechanism of D-alanine incorporation into cell wall polymers in Gram-positive bacteria. Microbiology (Reading) 159:1868-1877 (2013) PMID:23858088
